Pathway figure: TGFBeta-and bleomycin-induced extracellular matrix synthesis is mediated through Akt and mammalian target of rapamycin (mTOR)
Paper: TGFβ-and bleomycin-induced extracellular matrix synthesis is mediated through Akt and mammalian target of rapamycin (mTOR). Anna Goc, et al. J Cell Physiol. ;226(11):3004-3013. PMC3113646, F6
Text mining of the figure suggests these Homo sapiens genes: MTOR, PI3, EIF4E, TIMP3, TIMP2

Caption: Both TGFβ and bleomycin activates PI3 Kinase-Akt-mTOR signaling pathway. While mTOR modulate the expression of various adhesion molecules, integrins, MMPs and laminins via transcriptional regulation, expression of major ECM proteins such as fibronectin and collagens were regulated by mTOR at the stage of protein synthesis involving P70 S6 Kinase and 4E-BP1 pathway.
